Pathway figure: Photosensitizers in prostate cancer therapy
Paper: Photosensitizers in prostate cancer therapy. Taher Gheewala, et al. Oncotarget. 2017 May 2;8(18):30524-30538. PMC5444762, F4

Caption: 5-ALA accumulates in the mitochondria, and forms protoporphyrin IX using the heme synthesis pathway. Activation with light of specific wavelength causes a photodynamic reaction, producing ROS, which in turn leads to cell death.
